# P2Y purinoceptor 14
KEGG ortholog K04299
Symbol: P2RY14

[Pathways]
Neuroactive ligand-receptor interaction (map04080)
Neuroactive ligand signaling (map04082)

[Functional classification]
KEGG Orthology (KO) > Brite Hierarchies > Protein families: signaling and cellular processes > G protein-coupled receptors
G protein-coupled receptors > Rhodopsin family > Base and nucleoside > Purine / pyrimidine

[Genes in model organisms]
Homo sapiens (human): P2RY14
Mus musculus (house mouse): P2ry14
Rattus norvegicus (rat): P2ry14

[Cross-references]
GO: 0045028

[References]
Lee BC et al. P2Y-like receptor, GPR105 (P2Y14), identifies and mediates chemotaxis of bone-marrow hematopoietic stem cells. Genes Dev 17:1592-604 (2003) PMID:12842911
